Curated chemical-gene interactions, Comparative Toxicogenomics Database
Organism: Homo sapiens

Effects on cell and tissue processes:
- the compound results in decreased apoptotic process, in Cell Line, Tumor (PMID 17872917)

Compound: L-JNKI-1 (MeSH C525168)
